Perturbations in the Carotenoid Biosynthesis Pathway in Tomato Fruit Reactivate the Leaf-Specific Phytoene Synthase 2
Perturbations in the Carotenoid Biosynthesis Pathway in Tomato Fruit Reactivate the Leaf-Specific Phytoene Synthase 2. Uri Karniel, et al. Front Plant Sci. 2022;13:844748. PMC8914173, F1

The carotenoid biosynthesis pathway in tomato. AAO, abscisic aldehyde oxidase; ABA, abscisic acid; ABA4, involved in neoxanthin synthesis; CHY-B, β-carotene hydroxylase, CHY-E- ε-carotene hydroxylase, CRTISO, carotene isomerase; CYC-B, chromoplasts-specific lycopene β-cyclase; GGPP, geranylgeranyl diphosphate; LCY-B, lycopene β-cyclase; LCY-E, lycopene ε-cyclase; MoCo, molybdenum cofactor; NCED, 9-cis-epoxycarotenoid dioxygenase; NSY, presumed neoxanthin synthase; NXD1, involved in neoxanthin synthesis; PDS, phytoene desaturase; PSY, phytoene synthase; SDR, short-chain alcohol dehydrogenase/reductase; ZDS, ζ-carotene desaturase; ZEP, zeaxanthin epoxidase, ZISO, ζ-carotene isomerase. Mutations that interrupt the pathway are indicated in red and inhibitors in magenta.
